# Demethylsuberosin
KEGG compound C18083
Also called: 7-Demethylsuberosin

Properties:
  Formula: C14H14O3
  Exact mass: 230.0943
  Mol weight: 230.26

Reactions:
  Umbelliferone + Dimethylallyl diphosphate <=> Demethylsuberosin + Diphosphate (R08996, EC 2.5.1.139)
  Demethylsuberosin + [Reduced NADPH---hemoprotein reductase] + Oxygen <=> Marmesin + [Oxidized NADPH---hemoprotein reductase] + H2O (R08997, EC 1.14.14.66)

Pathways:
  Biosynthesis of various plant secondary metabolites (map00999)
  Biosynthesis of phenylpropanoids (map01061)
  Biosynthesis of secondary metabolites (map01110)

Cross-references:
  CAS: 21422-04-8
  PubChem: 96024300
  ChEBI: 69042
  KNApSAcK: C00030108
  NIKKAJI: J294.473A
